104-2
KEGG compound C12407

Properties
* Formula: C25H24O9
* Exact mass: 468.1420
* Mol weight: 468.45

Reactions
* Urdamycinone B <=> 104-2 (R06661)
* 104-2 + dTDP-beta-L-rhodinose + dTDP-D-olivose <=> 124-1 + 2 dTDP (R06662)

Pathways
* Biosynthesis of type II polyketide products (map01057)
* Biosynthesis of secondary metabolites (map01110)

Cross-references
* PubChem: 582797
* ChEBI: 31051
* NIKKAJI: J533.515I
